AT2G43160, putative clathrin interactor EPSIN 2 (Arabidopsis thaliana)

Lipid-related gene in the LIPID MAPS Proteome Database (LMP010050). Gene ID 818918. UniProt Q67YI9.

Synonyms: F14B2.10
Alternate names: putative clathrin interactor EPSIN 2
Function: May have a role in transport via clathrin-coated vesicles from the trans-Golgi network to endosomes. Stimulates clathrin assembly (By similarity). Binds to membranes enriched in phosphatidylinositol 3-phosphate (PtdIns(3)P). Plays an important role in protein trafficking. {ECO:0000250, ECO:0000269 PubMed:17277094}.
Similarity: Belongs to the epsin family. {ECO:0000305}.
Similarity: Contains 1 ENTH (epsin N-terminal homology) domain. {ECO:0000255 PROSITE-ProRule:PRU00243}.
Subcellular Location: Golgi apparatus {ECO:0000269 PubMed:17277094}. Cytoplasmic vesicle, clathrin- coated vesicle {ECO:0000269 PubMed:17277094}. Note=Localizes also to a novel cellular compartment, the 'delta compartment', characterized by colocalization of EPSIN2 and DELTA-ADR.
Subunit: Interacts with clathrin, VTI12, DELTA-ADR and ALPHA-ADR. {ECO:0000269 PubMed:17277094}.
KEGG pathways: Endocytosis
GO function: clathrin binding (IDA); phospholipid binding (IDA)
GO process: protein transport (IEA)
GO component: cytoplasmic vesicle (IEA); Golgi apparatus (IDA); plasma membrane (IDA); vacuolar membrane (IDA)
Domains: ENTH_VHS; Epsin-like_N